Curated chemical-gene interactions, Comparative Toxicogenomics Database
Organism: Rattus norvegicus

Effects on cell and tissue processes:
- the compound inhibits the reaction [HCRT protein inhibits the reaction [cobaltous chloride results in decreased cell population proliferation]], in Embryonic Structures, Neurons, Cells, Cultured (PMID 24243084)

Compound: GSK690693 (MeSH C528328)
